MNXR192801: 3-methylpropanoyl-CoA:malonyl-[acyl-carrier protein] C-acyltransferase

Reaction: 2-methylpropanoyl-CoA + carboxyacetyl-[acyl-carrier protein] = 4-Methyl-3-oxopentanoyl-[acyl-carrier-protein] + CO2 + CoA
Not balanced or not checked.
Compounds:
- 2-methylpropanoyl-CoA (MNXM1104531; chebi:57338), C25H38N7O17P3S, charge -4, SMILES CC(C)C(=O)SCCNC(=O)CCNC(=O)[C@H](O)C(C)(C)COP(=O)([O-])OP(=O)([O-])OC[C@H]1O[C@@H](N2C=NC3=C2N=CN=C3N)[C@H](O)[C@@H]1OP(=O)([O-])[O-]
- carboxyacetyl-[acyl-carrier protein] (MNXM731937; chebi:17330), C3H3O3S*, charge 0, SMILES [*]SC(=O)CC(=O)O
- 4-Methyl-3-oxopentanoyl-[acyl-carrier-protein] (MNXM1133754; keggC:C22369), C6H9O2S*, charge 0, SMILES [*]SC(=O)CC(=O)C(C)C
- CO2 (MNXM13; chebi:16526), CO2, charge 0, SMILES O=C=O
- CoA (MNXM727276; chebi:57287), C21H32N7O16P3S, charge -4, SMILES CC(C)(COP(=O)([O-])OP(=O)([O-])OC[C@H]1O[C@@H](N2C=NC3=C2N=CN=C3N)[C@H](O)[C@@H]1OP(=O)([O-])[O-])[C@@H](O)C(=O)NCCC(=O)NCCS
EC numbers: 2.3.1.300 (branched-chain beta-ketoacyl-[acyl-carrier-protein] synthase)

The same reaction in each source database:
- KEGG R12733 (3-methylpropanoyl-CoA:malonyl-[acyl-carrier protein] C-acyltransferase): 2-Methylpropanoyl-CoA + Malonyl-[acyl-carrier protein] <=> 4-Methyl-3-oxopentanoyl-[acyl-carrier-protein] + CoA + CO2
